CSNK2A1: pathway-derived functional interactions
Reactome functional interaction network. Organism: Homo sapiens.

CSNK2A1 acts on [activation, catalysis] DVL1.
CSNK2A1 acts on [activation] CRY1, CRY2, CSNK1D, CSNK1E, MAP1B, NFATC1, PAFAH1B1, PER1, PER2, PER3, SNCA, SRF.
CSNK2A1 acts on [catalysis, same complex, shared input] L1CAM.
CSNK2A1 acts on [catalysis] BMAL1, DVL2, DVL3, FUNDC1, NCAPD2, NCAPG, NCAPH, NFE2L2, PDCL, PTEN, SMC2, SMC4, STARD10, TP53.
CSNK2A1 acts on and is inhibited (-) by [activation, inhibition] PPP1CA, PPP1CB, PPP1CC, PPP2R5D.
CSNK2A1 inhibits (-) [inhibition] JUN.
CSNK2A1 inhibits (-) and is acted on by [activation, inhibition] MAPK3, MAPK8.
CSNK2A1 is acted on by [expression control] ETS1, NFIC, NFKB1, YY1.
CSNK2A1 is functionally linked, without direction, to [same complex, shared input] SSRP1, SUPT16H.
CSNK2A1 is functionally linked, without direction, to [same complex] AUTS2, CSNK2A2, PCGF5, RING1, RNF2, RYBP, YAF2.
CSNK2A1 is functionally linked, without direction, to [same reaction] CSNK1A1, FZD1, LRP6, WNT1.
CSNK2A1 is inhibited by (-) [inhibition, same complex] CSNK2B.